Drug: Zavegepant hydrochloride (USAN)
KEGG drug D11899
Also called: Zavzpret (TN)

[Properties]
- Formula: C36H46N8O3. HCl
- Exact mass: 674.3460
- Mol weight: 675.26

[Efficacy]
- Antimigraine, Calcitonin receptor-like receptor antagonist

[Targets]
- CALCRL

[Pathways of the targets]
- Neuroactive ligand-receptor interaction (hsa04080)
- Vascular smooth muscle contraction (hsa04270)

[Classification]
- Anatomical Therapeutic Chemical (ATC) classification > N NERVOUS SYSTEM > N02 ANALGESICS > N02C ANTIMIGRAINE PREPARATIONS > N02CD Calcitonin gene-related peptide (CGRP) antagonists > N02CD08 Zavegepant
- USP drug classification > Antimigraine Agents > Calcitonin Gene-Related Peptide (CGRP) Receptor Antagonist > Zavegepant
- Target-based classification of drugs > G Protein-coupled receptors > Secretin receptor family > Calcitonin > CALCRL
- New drug approvals in the USA [br08319.html] > New molecular entities and new therapeutic biological products
- New drug approvals in the USA, Europe and Japan [br08328.html] > Approval dates by FDA, EMA and PMDA

[Comment]
- Acute and preventive treatment of migraine
- ATC code: N02CD08
- Chemical structure group: DG03122
- Product (DG03122): D11899<US>

[Cross-references]
- CAS: 1414976-20-7
- PubChem: 497620312
